Protoporphyrin IX biosynthetic pathway in the shell gland of brown egg laying hens
Downregulation of ALAS1 by nicarbazin treatment underlies the reduced synthesis of protoporphyrin IX in shell gland of laying hens. Sami Samiullah, et al. Sci Rep. 2017;7:6253. PMC5524794, F1

Schematic representation of protoporphyrin IX biosynthetic pathway in the shell gland of brown egg laying hens. Glycine is transported from the cytosol to the matrix of mitochondria through the possible transporter SLC25A38. Succinyl coenzyme A and glycine are oxidized by aminolevulinic acid synthase 1 (ALAS1) to δ-aminolevulinic acid, which is transported back to the cytosol through unknown transporter/s. The δ-aminolevulinic acid is converted into porphobilinogen through the action of aminolevulinic acid dehydratase (ALAD). The porphobilinogen is further reduced into hydroxymethylbilane through porphobilinogen deaminase (PGBD). In the next two steps, uroporphyrinogen III and coproporphyrinogen III are synthesized through the actions of uroporphyrinogen III synthase (UROS) and uroporphyrinogen decarboxylase (UROD), respectively. The coproporphyrinogen III is transported back to mitochondria and is converted to protoporhyrinogen III through the action of coproporphyrinogen oxidase (CPOX). The protoporphyrinogen III is converted into protoporphyrin IX through protoporphyrinogen oxidase (PPOX) that deposits into eggshell. It is not known, how the protoporphyrin IX is inhibited from being converted into heme, a part of haemoglobin.

Text mining of the figure suggests these Homo sapiens genes: SLC25A38, ALAD, CPOX, UROS, PPOX, ABCB6, UROD, FECH, FLVCR1, ABCG2
